Possible Homo sapiens genes, matched automatically to the figure's text: PPARA, PDK1, PC, IRS1

Caption: S1PR2, sphingosine 1-phosphate receptor 2; Src, Src Kinase; EGFR, epidermal growth factor receptor; PPARα, peroxisome proliferator-activated receptor alpha; NTCP, Na+/taurocholate cotransporting polypeptide; BSEP, bile salt export pump; PC, phosphotidylcholine; PECK, phosphoenolpyruvate carboxykinase; G6Pase, glucose-6-phosphatase; PDK1, phosphoinositide-dependent protein kinase 1; AKT, protein kinase B; SREBP, sterol regulatory element-binding protein; PKCζ, protein kinase C zeta; FXR, farnesoid x receptor; SHP, small heterodimeric partner; MDR3, phospholipid transporter (ABCB4); GSK3β, glycogen synthase kinase 3 beta.
Paper: Bile Acids are Nutrient Signaling Hormones. Huiping Zhou, et al. Steroids. ;0:62-68. PMC4073476, F3
Pathway figure: Bile Acids are Nutrient Signaling Hormones
